ModelSEED model template for mycobacteria. Each reaction is followed by the functional roles that bring it into a model.

2 O2 + H+ + Isocorypalmine <=> 2 H2O2 + Columbamine (rxn02642; conditional)
O2 + 2 Columbamine <=> 2 H2O + 2 Berberine (rxn00035; conditional)
S-Adenosyl-L-methionine + Isocorypalmine <=> S-Adenosyl-homocysteine + H+ + Tetrahydropalmatine (rxn02857; conditional)
  requires: tetrahydrocolumbamine 2-O-methyltransferase (EC 2.1.1.89)
2 O2 + H+ + Tetrahydropalmatine <=> 2 H2O2 + Palmatine (rxn13952; conditional)
2 NADPH + S-Adenosyl-L-methionine + Palmatine <=> 2 NADP + S-Adenosyl-homocysteine + Corydaline (rxn05008; conditional)
2 H2O + NADP + Stylopine <=> NADPH + O2 + H+ + (S)-Cheilanthifoline (rxn03206; conditional)
S-Adenosyl-L-methionine + Stylopine <=> S-Adenosyl-homocysteine + (S)-cis-N-methylstylopine (rxn03207; conditional)
NADPH + O2 + (S)-cis-N-methylstylopine <=> H2O + NADP + Protopine (rxn03215; conditional)
NADPH + O2 + H+ + Protopine <=> H2O + NADP + 6-Hydroxyprotopine (rxn03214; conditional)
O2 + H+ + Dihydrochelirubine <=> H2O2 + Chelirubine (rxn03220; conditional)
NADPH + O2 + H+ + Dihydrochelirubine <=> H2O + NADP + 12-Hydroxychelirubine (rxn03222; conditional)
S-Adenosyl-L-methionine + 12-Hydroxychelirubine <=> S-Adenosyl-homocysteine + H+ + Dihydromacarpine (rxn03219; conditional)
O2 + H+ + Dihydromacarpine <=> H2O2 + Macarpine (rxn03261; conditional)
NADP + Codeine <=> NADPH + H+ + Codeinone (rxn03473; conditional)
  requires: codeinone reductase (NADPH) (EC 1.1.1.247)
Codeinone <=> Neopinone (rxn03474; gapfilling)
S-Adenosyl-L-methionine + (S)-Norlaudanosoline <=> S-Adenosyl-homocysteine + H+ + (S)-6-O-Methylnorlaudanosoline (rxn03529; conditional)
S-Adenosyl-L-methionine + (S)-6-O-Methylnorlaudanosoline <=> S-Adenosyl-homocysteine + H+ + (S)-Nororientaline (rxn03528; conditional)
NADPH + H+ + N-Demethylnarwedine <=> NADP + Norgalanthamine (rxn12088; gapfilling)
S-Adenosyl-L-methionine + Norgalanthamine <=> S-Adenosyl-homocysteine + H+ + Galantamine (rxn12087; conditional)
S-Adenosyl-L-methionine + Isoandrocymbine <=> S-Adenosyl-homocysteine + H+ + O-Methylandrocymbine (rxn12095; conditional)
S-Adenosyl-L-methionine + Floramultine <=> S-Adenosyl-homocysteine + H+ + Kreysigine (rxn12101; conditional)
S-Adenosyl-L-methionine + (S)-Corytuberine <=> S-Adenosyl-homocysteine + Magnoflorine (rxn14200; conditional)
H2O + N-Formyldemecolcine <=> Formate + Colcemid (rxn15738; gapfilling)
O2 + 2-Oxoglutarate + Codeine => CO2 + Succinate + Formaldehyde + Morphine (rxn16239; gapfilling)
S-Adenosyl-L-methionine + Columbamine <=> S-Adenosyl-homocysteine + H+ + Palmatine (rxn02641; conditional)

The pathway above is Isoquinoline alkaloid biosynthesis.